Enzyme: bis(2-ethylhexyl)phthalate esterase
EC 3.1.1.60
Class: Hydrolases > Acting on ester bonds > Carboxylic-ester hydrolases
Systematic name: bis(2-ethylhexyl)phthalate acylhydrolase
Also called: DEHP esterase

[Reaction]
bis(2-ethylhexyl)phthalate + H2O = 2-ethylhexyl phthalate + 2-ethylhexan-1-ol

[Reactions in KEGG]
Bis(2-ethylhexyl)phthalate + H2O <=> Mono-(2-ethylhexyl)phthalate + 2-Ethylhexan-1-ol (R04202)

[Substrates]
bis(2-ethylhexyl)phthalate; H2O

[Products]
2-ethylhexyl phthalate; 2-ethylhexan-1-ol

[Comment]
Also acts on 4-nitrophenyl esters, with optimum chain-length C6 to C8.

[History]
EC 3.1.1.60 created 1989

[References]
Krell HW and Sandermann H Jr. Plant biochemistry of xenobiotics. Purification and properties of a wheat esterase hydrolyzing the plasticizer chemical, bis(2-ethylhexyl)phthalate. Eur J Biochem 143:57-62 (1984) PMID:6468391
